Enzyme: UDP-N-acetylglucosamine 3-dehydrogenase
EC 1.1.1.374
Class: Oxidoreductases > Acting on the CH-OH group of donors > With NAD+ or NADP+ as acceptor
Systematic name: UDP-N-acetyl-alpha-D-glucosamine:NAD+ 3-oxidoreductase

Reaction:
UDP-N-acetyl-alpha-D-glucosamine + NAD+ = UDP-2-acetamido-3-dehydro-2-deoxy-alpha-D-glucopyranose + NADH + H+

Reactions in KEGG:
UDP-N-acetyl-alpha-D-glucosamine + NAD+ <=> UDP-2-acetamido-3-dehydro-2-deoxy-alpha-D-glucopyranose + NADH + H+ (R10785)

Substrates:
UDP-N-acetyl-alpha-D-glucosamine; NAD+

Products:
UDP-2-acetamido-3-dehydro-2-deoxy-alpha-D-glucopyranose; NADH; H+

Comment:
The enzyme from the archaeon Methanococcus maripaludis is activated by KCl (200 mM).

Orthologs:
UDP-N-acetylglucosamine 3-dehydrogenase (K18855)

History:
EC 1.1.1.374 created 2014

References:
Namboori SC and Graham DE. Enzymatic analysis of uridine diphosphate N-acetyl-D-glucosamine. Anal Biochem 381:94-100 (2008) PMID:18634748
